Pathway figure: Identifying Genes Related to Acute Myocardial Infarction Based on Network Control Capability
Paper: PMC9322919
